Pathway figure: Sphingolipid biosynthesis pathway in yeast and its main metabolic connections with glycolytic intermediates
Paper: The formation of hybrid complexes between isoenzymes of glyceraldehyde‐3‐phosphate dehydrogenase regulates its aggregation state, the glycolytic activity and sphingolipid status in Saccharomyces cerevisiae . Francisca Randez‐Gil, et al. Microb Biotechnol. 2020 Mar;13(2):562-571. PMC7017825, F4
Automatic matches of the figure's words to Homo sapiens gene names (unchecked): ALDH3A2

Caption: Schematic representation of the sphingolipid biosynthesis pathway in yeast and its main metabolic connections with glycolytic intermediates. Glucose carbon feeds the glycolytic pathway, which is mainly used to provide substrates of anabolic pathways. In this context, the sphingolipid synthesis is tightly linked to serine synthesis from 3‐phosphoglycerate (Vander Heiden et al., ; Stathem et al., ; Hwang et al., ; Gao et al., ). Only some glycolytic intermediates, genes involved and key metabolic steps for the discussion are represented. Additional information can be found in recent reviews (Henry et al., ; Megyeri et al., ; Olson et al., ). Abbreviations: AUR1, aureobasidin A resistance, phosphatidylinositol:ceramide phosphoinositol transferase; 1,3‐BPG, 1,3‐bisphosphoglycerate; DHAP, dihydroxyacetone phosphate; Glucose 6‐P, glucose 6‐phosphate; GA3P, glyceraldehyde‐3‐phosphate; TDH1‐3, glyceraldehyde‐3‐phosphate dehydrogenase, isozyme 1‐3; IPC, inositolphosphoryl ceramide; LAC1, LAG1 cognate, ceramide synthase component; LAG1, longevity assurance gene, ceramide synthase component; LCBs, long‐chain bases; LCB1, long‐chain base 1, component of SPT complex; LCB2, long‐chain base 2, component of SPT complex; LIP1, Lag1/Lac1 interacting protein, ceramide synthase component; MIPC, mannosyl‐inositolphosphoryl ceramide; M(IP)2C, mannosyl‐di‐(inositolphosphoryl) ceramide; PI, phosphatidylinositol; 3‐PG, 3‐phosphoglycerate; PGK1, 3‐phosphoglycerate kinase; PYR, pyruvate; SPT complex, serine palmitoyltransferase complex; SUR2, sphinganine C4‐hydroxylase; TSC3, temperature‐sensitive suppressors of Csg2 mutants, component of SPT complex; TSC10, temperature‐sensitive suppressors of Csg2 mutants, 3‐ketosphinganine reductase.
